Organism: Mus musculus

Ligands in cell-cell communication lists:
1. Oxt (Oxytocin-neurophysin 1): listed by Baccin 2020, Cain 2020, CellChatDB v2, CellTalkDB, ConnectomeDB2025, LIANA mouse consensus, NicheNet v1, OmniPath ligrecextra, Skelly 2018, Yuzwa 2016; OXT signalling; secreted signaling; KEGG: mmu04080; inferred from the human pair; stimulation; secreted ligand; curators' verdict: not expressed; PMID 29312146, 10519430, 10698266, 12660315, 1313946, 7475979, 7774575, 35851571, 8955347, 16158071, 30737392, 35241813
2. Avp (Vasopressin-neurophysin 2-copeptin): listed by Baccin 2020, Cain 2020, CellTalkDB, ConnectomeDB2025, LIANA mouse consensus, NicheNet v1, OmniPath ligrecextra, Skelly 2018, Yuzwa 2016; inferred from the human pair; stimulation; secreted ligand; curators' verdict: not expressed; PMID 20663860, 12446593, 15084136, 16158071, 8955347, 7774575, 7475979, 10519430, 7921229, 11337500, 10858434
3. Agt (Angiotensinogen): listed by NicheNet v1; predicted
4. Anxa1 (Annexin A1): listed by NicheNet v1; predicted
5. App (Amyloid-beta precursor protein): listed by NicheNet v1; predicted
6. Cck (Cholecystokinin): listed by NicheNet v1; predicted
7. Edn1 (Endothelin-1): listed by NicheNet v1; predicted
8. Edn2 (Endothelin-2): listed by NicheNet v1; predicted
9. Edn3 (Endothelin-3): listed by NicheNet v1; predicted
10. F2 (Prothrombin): listed by NicheNet v1; predicted
11. Gast (Gastrin): listed by NicheNet v1; predicted
12. Gcg (Pro-glucagon): listed by NicheNet v1; predicted
13. Ghrl (Appetite-regulating hormone): listed by NicheNet v1; predicted
14. Gnrh1 (Progonadoliberin-1): listed by NicheNet v1; predicted
15. Grp (Gastrin-releasing peptide): listed by NicheNet v1; predicted
16. Hcrt (Hypocretin neuropeptide precursor): listed by NicheNet v1; predicted
17. Kiss1 (Metastasis-suppressor KiSS-1): listed by NicheNet v1; predicted
18. Kng1 (Kininogen-1): listed by NicheNet v1; predicted
19. Nmb (Neuromedin-B): listed by NicheNet v1; predicted
20. Nms (Neuromedin-S): listed by NicheNet v1; predicted
21. Nmu (Neuromedin-U): listed by NicheNet v1; predicted
22. Npff (Pro-FMRFamide-related neuropeptide FF): listed by NicheNet v1; predicted
23. Nps (Neuropeptide S): listed by NicheNet v1; predicted
24. Nts (Neurotensin/neuromedin N): listed by NicheNet v1; predicted
25. Pmch (Pro-MCH): listed by NicheNet v1; predicted
26. Prok1 (Prokineticin-1): listed by NicheNet v1; predicted
27. Prok2 (Prokineticin-2): listed by NicheNet v1; predicted
28. Qrfp (Orexigenic neuropeptide QRFP): listed by NicheNet v1; predicted
29. Saa1 (Serum amyloid A-1 protein): listed by NicheNet v1; predicted
30. Tac1 (Protachykinin-1): listed by NicheNet v1; predicted
31. Tac2: listed by NicheNet v1; predicted
32. Trh (Pro-thyrotropin-releasing hormone): listed by NicheNet v1; predicted
33. Uts2 (Urotensin-2): listed by NicheNet v1; predicted
34. Uts2b (Urotensin-2B): listed by NicheNet v1; predicted
35. Xcl1 (Lymphotactin): listed by NicheNet v1; predicted

Receptor: Oxtr
Protein name: Oxytocin receptor